rn00072 in Corynebacterium striatum
Subsystem of iCstrKCNa01FB23 (BioModels MODEL2304270005), a genome-scale metabolic model of Corynebacterium striatum. It holds 2 reactions and 3 genes.

reaction | equation | compartment | EC | gene rule | PMID
ACACT1r: Acetyl-CoA C-acetyltransferase | 2 Acetyl-CoA ⇌ Acetoacetyl-CoA + Coenzyme A | cytosol | 2.3.1.9 | WP_086890533 or WP_086890755 or WP_086891914 | -
KAT1: 3-ketoacyl-CoA thiolase | Acetoacetyl-CoA + Coenzyme A → 2 Acetyl-CoA | cytosol | 2.3.1.9 | WP_086890755 | -